References for The Channel-forming Oligoeser Bolaamphiphile (Bolaamphiphile) Family (TC 1.D.34)
============================================================

Fyles, T.M. (2013). How do amphiphiles form ion-conducting channels in membranes? Lessons from linear oligoesters. Acc Chem Res 46: 2847-2855.